Candidate Homo sapiens genes, from OCR of the figure and alias matching: TGFB1, TGFB2, TGFB3, EPHB2, MAPK1, MAPK3, ADAM17, RPS6KA1, CEBPB, CCN2, ACE2, NOTCH1, NOTCH2, NOTCH3, NOTCH4, ITK, SLC22A3

Caption: ADAM17 promotes fibrogenesis via EMT activation. The representative scheme shows the results of TGF-β-induced CTGF expression mediated via the ERK/ADAM17/RSK1/C/EBPβ pathway in lung epithelial cells, promoting the fibrosis process in idiopathic pulmonary fibrosis. ADAM17 activates Notch gene transcription that led to fibrotic conditions in systemic sclerosis. ADAM17 (a disintegrin and metalloprotease 17); C/EBPβ (CCAAT enhancer binding protein beta); CTGF (CCN2 cellular communication network factor); EMT (epithelial–mesenchymal transition); ERK (extracellular signal-regulated kinases); Notch (neurogenic locus notch homolog protein); RSK1 (ribosomal S6 kinase 1); TGF-β (transforming growth factor-beta)
Paper: Updates on Inflammatory Molecular Pathways Mediated by ADAM17 in Autoimmunity. Margherita Sisto, et al. Cells. 2024 Dec;13(24). PMC11674862, F5
Pathway figure: ADAM17 promotes fibrogenesis via EMT activation
